microRNA: hsa-miR-513b-5p
Species: Homo sapiens
Database: DIANA-TarBase

Experimentally supported targets (96):
- ACLY (ATP citrate lyase)
- ADNP (activity dependent neuroprotector homeobox)
- ADSS2 (adenylosuccinate synthase 2)
- AMOTL2 (angiomotin like 2)
- ARL2 (ARF like GTPase 2)
- ASPH (aspartate beta-hydroxylase)
- ATAD2 (ATPase family AAA domain containing 2)
- ATP13A3 (ATPase 13A3)
- ATXN7L3 (ataxin 7 like 3)
- B4GALT5 (beta-1,4-galactosyltransferase 5)
- BAZ1A (bromodomain adjacent to zinc finger domain 1A)
- BAZ2A (bromodomain adjacent to zinc finger domain 2A)
- C1orf52 (chromosome 1 open reading frame 52)
- C9orf78 (chromosome 9 open reading frame 78)
- CAB39 (calcium binding protein 39)
- CALD1 (caldesmon 1)
- CCNF (cyclin F)
- CCSAP (centriole, cilia and spindle associated protein)
- CD48 (CD48 molecule)
- CDV3 (CDV3 homolog)
- CEMIP (cell migration inducing hyaluronidase 1)
- CFL2 (cofilin 2)
- CLIC4 (CLIC family member 4)
- COPS6 (COP9 signalosome subunit 6)
- CREB1 (cAMP responsive element binding protein 1)
- CSE1L (chromosome segregation 1 like)
- DARS1 (aspartyl-tRNA synthetase 1)
- DAZAP2 (DAZ associated protein 2)
- DLC1 (DLC1 Rho GTPase activating protein)
- DPYSL2 (dihydropyrimidinase like 2)
- DSEL (dermatan sulfate epimerase like)
- EPB41L2 (erythrocyte membrane protein band 4.1 like 2)
- FEM1B (fem-1 homolog B)
- FOXP1 (forkhead box P1)
- GATM (glycine amidinotransferase)
- GFPT1 (glutamine--fructose-6-phosphate transaminase 1)
- GMFB (glia maturation factor beta)
- GNL1 (G protein nucleolar 1)
- GPALPP1 (GPALPP motifs containing 1)
- GPNMB (glycoprotein nmb)
- GTF2H3 (general transcription factor IIH subunit 3)
- HACL1 (2-hydroxyacyl-CoA lyase 1)
- HCFC1 (host cell factor C1)
- HLA-B (major histocompatibility complex, class I, B)
- HLA-C (major histocompatibility complex, class I, C)
- HNRNPA2B1 (heterogeneous nuclear ribonucleoprotein A2/B1)
- ILF2 (interleukin enhancer binding factor 2)
- ILF3 (interleukin enhancer binding factor 3)
- ING5 (inhibitor of growth family member 5)
- IRF2 (interferon regulatory factor 2)
- IRS2 (insulin receptor substrate 2)
- JPT1 (Jupiter microtubule associated homolog 1)
- KIF23 (kinesin family member 23)
- MARCHF7 (membrane associated ring-CH-type finger 7)
- MCM4 (minichromosome maintenance complex component 4)
- MCM6 (minichromosome maintenance complex component 6)
- MDH1 (malate dehydrogenase 1)
- MRM2 (mitochondrial rRNA methyltransferase 2)
- MSI2 (musashi RNA binding protein 2)
- MTRR (5-methyltetrahydrofolate-homocysteine methyltransferase reductase)
- NFXL1 (nuclear transcription factor, X-box binding like 1)
- NRP1 (neuropilin 1)
- PAPSS2 (3'-phosphoadenosine 5'-phosphosulfate synthase 2)
- PCNX1 (pecanex 1)
- PDXK (pyridoxal kinase)
- PIK3R1 (phosphoinositide-3-kinase regulatory subunit 1)
- PIP4K2B (phosphatidylinositol-5-phosphate 4-kinase type 2 beta)
- POLR2B (RNA polymerase II subunit B)
- PPFIBP1 (PPFIB scaffold protein 1)
- PRDX5 (peroxiredoxin 5)
- PRNP (prion protein (Kanno blood group))
- PSD3 (pleckstrin and Sec7 domain containing 3)
- PSMD2 (proteasome 26S subunit ubiquitin receptor, non-ATPase 2)
- PTGS2 (prostaglandin-endoperoxide synthase 2)
- PUM1 (pumilio RNA binding family member 1)
- RAB23 (RAB23, member RAS oncogene family)
- RALGPS2 (Ral GEF with PH domain and SH3 binding motif 2)
- RBSN (rabenosyn, RAB effector)
- RGMB (repulsive guidance molecule BMP co-receptor b)
- RREB1 (ras responsive element binding protein 1)
- RTN4 (reticulon 4)
- SFT2D2 (SFT2 domain containing 2)
- SOD2 (superoxide dismutase 2)
- SSR3 (signal sequence receptor subunit 3)
- STAG1 (STAG1 cohesin complex component)
- STK4 (serine/threonine kinase 4)
- SYNE1 (spectrin repeat containing nuclear envelope protein 1)
- TMEM167A (transmembrane protein 167A)
- TRAM2 (translocation associated membrane protein 2)
- TRIP12 (thyroid hormone receptor interactor 12)
- UBE4B (ubiquitination factor E4B)
- VPS13C (vacuolar protein sorting 13 homolog C)
- WDR1 (WD repeat domain 1)
- WEE1 (WEE1 G2 checkpoint kinase)
- XPO1 (exportin 1)
- ZBTB38 (zinc finger and BTB domain containing 38)
